Drug: Bismuth citrate (USP)
KEGG drug D08875

## Properties
  Formula: C6H5O7. Bi
  Exact mass: 397.9839
  Mol weight: 398.08

## Efficacy
  Antacid

## Class
  Gastrointestinal agent
  DG01975  Agents for peptic ulcer
  DG01954  Antacid

## Classification
  Drug groups > Gastrointestinal agent > DG01975  Agents for peptic ulcer > DG01954  Antacid

## Cross-references
  CAS: 813-93-4
  PubChem: 96025558
  ChEBI: 157700
  LigandBox: D08875
  J-GLOBAL: J95.877H
